Reaction: H+ + NADPH + Nonanal <-> NADP+ + 1-Nonanol (SABIO-RK)

Cryptococcus flavus: aldehyde reductase (EC 1.1.1.21).
  NADPH + Nonanal + H+ => NADP+ + 1-Nonanol; rate law Michaelis-Menten; recombinant; pH 7, 25 °C; kcat 14.2 s^-1, kcat/Km(Nonanal) 6600 M^-1 s^-1, concentration(NADPH) 0.00022 M, Km(Nonanal) 0.0022 M
Homo sapiens: carbonyl reductase (NADPH) (EC 1.1.1.184), CBR1 (P16152). Source: Properties and tissue distribution of mouse monomeric carbonyl reductase (PMID 9743262).
  NADPH + H+ + Nonanal => 1-Nonanol + NADP+; tissue liver
Mus musculus: carbonyl reductase (NADPH) (EC 1.1.1.184), Cbr1 (P48758). Source: Properties and tissue distribution of mouse monomeric carbonyl reductase (PMID 9743262).
  H+ + Nonanal + NADPH => 1-Nonanol + NADP+; tissue cerebellum; concentration(Nonanal) 5e-05 M, concentration(NADPH) 7.5e-05 M, Vmax 3.333e-07 mol s^-1 g^-1